Pathway: biotin biosynthesis
Organism: Arthrobacter sp. (strain FB24)

Class: Cofactor biosynthesis

Sub-pathway: biotin from 7,8-diaminononanoate
Step 2 of 2: Biotin synthase, gene bioB (Arth_0875), UniProt A0JTA3, EC 2.8.1.6
  (4R,5S)-dethiobiotin + (sulfur carrier)-SH + 2 reduced [2Fe-2S]-[ferredoxin] + 2 S-adenosyl-L-methionine = (sulfur carrier)-H + biotin + 2 5'-deoxyadenosine + 2 L-methionine + 2 oxidized [2Fe-2S]-[ferredoxin] [RHEA:22060]
  Cofactors: [4Fe-4S] cluster, [2Fe-2S] cluster
  Evidence for the pathway: by sequence model
